References for The DotA/TraY (DotA/TraY) Family (TC 9.B.40)

Bumbaugh, A.C., E.A. McGraw, K.L. Page, R.K. Selander, and T.S. Whittam. (2002). Sequence polymorphism of dotA and mip alleles mediating invasion and intracellular replication of Legionella pneumophila. Curr. Microbiol. 44: 314-322.
He, X. and J. Ahn. (2014). Assessment of conjugal transfer of antibiotic resistance genes in Salmonella Typhimurium exposed to bile salts. J Microbiol 52: 716-719.
Komano, T., T. Yoshida, K. Narahara, and N. Furuya. (2000). The transfer region of IncI1 plasmid R64: similarities between R64 tra and Legionella icm/dot genes. Mol. Microbiol. 35: 1348-1359.
Lum, P.L. and J.F. Schildbach. (1999). Specific DNA recognition by F Factor TraY involves β-sheet residues. J. Biol. Chem. 274: 19644-19648.
Luo, Z.Q., and R.R. Isberg. (2004). Multiple substrates of the Legionella pneumophila Dot/Icm system identified by interbacterial protein transfer. Proc. Natl. Acad. Sci. USA 101: 841-846.
Nagai, H., and C.R. Roy. (2001). The DotA protein from Legionella pneumophila is secreted by a novel process that requires the Dot/Icm transporter. EMBO. J. 20: 5962-5970.
Taki, K., T. Abo, and E. Ohtsubo. (1998). Regulatory mechanisms in expression of the traY-I operon of sex factor plasmid R100: involvement of traJ and traY gene products. Genes Cells 3: 331-345.
Williams, S.L. and J.F. Schildbach. (2007). TraY and integration host factor oriT binding sites and F conjugal transfer: sequence variations, but not altered spacing, are tolerated. J. Bacteriol. 189: 3813-3823.